Parp14: innate immunity interactions
Curated in InnateDB. Organism: Mus musculus.

Parp14 interacts with Irf8 (physical association; Parp14 dna). chromatin immunoprecipitation array, macrophage, ascites, PMID 21731497